Organism: Homo sapiens
Modification: methylation

Substrates and sites (the sources may list a subunit or partner of the modifying enzyme):
TP53: Lys373 [dbPTM; PMID 20118233]

Enzyme: EHMT1
Protein name: Histone-lysine N-methyltransferase EHMT1